Candidate Homo sapiens genes, from OCR of the figure and alias matching: IGFBP3, SHBG, IGF1

Caption: Posited mechanistic frameworks implicating dietary carbohydrates and cancer risk. Simple and complex carbohydrates have different mechanisms that induce variable signaling pathways, which may affect cancer risk. Simple carbohydrates may increase risk by activating the insulin-IGF-1 axis and by employing aerobic glycolysis as the primary energy-harvesting pathway (known as the Warburg effect). On the contrary, complex carbohydrates may reduce the risk by disrupting the insulin/IGF-1 axis, quenching bioavailable androgenic and estrogenic factors, increasing fecal excretion of carcinogens, and modulating the gastrointestinal microbiota. Black arrows indicate the stimulation of a pathway, dotted lines indicate the inhibition of a pathway, and broken lines indicate a negative feedback
Paper: Carbohydrate Nutrition and the Risk of Cancer. Christian A. Maino Vieytes, et al. Curr Nutr Rep. 2019;8(3):230-239. PMC6660575, F1
Pathway figure: Posited mechanistic frameworks implicating dietary carbohydrates and cancer risk
